References for The Na+/K+/Ca2+ Channel Targeting Tarantula Huwentoxin (THT) Family (TC 8.B.5)
============================================================

Collaço, R.C., F. Van Petegem, and F. Bosmans. (2024). ω-Grammotoxin-SIA inhibits voltage-gated Na+ channel currents. J Gen Physiol 156:.
Cromer, B.A., and P. McIntyre. (2008). Painful toxins acting at TRPV1. Toxicon. 51: 163-73.
Diao, J., Y. Lin, J. Tang, and S. Liang. (2003). cDNA sequence analysis of seven peptide toxins from the spider Selenocosmia huwena. Toxicon. 42: 715-723.
Escoubas, P., S. Diochot, M.L. Célérier, T. Nakajima, and M. Lazdunski. (2002). Novel tarantula toxins for subtypes of voltage-dependent potassium channels in the Kv2 and Kv4 subfamilies. Mol. Pharmacol. 62: 48-57.
Henriques, S.T., E. Deplazes, N. Lawrence, O. Cheneval, S. Chaousis, M. Inserra, P. Thongyoo, G.F. King, A.E. Mark, I. Vetter, D.J. Craik, and C.I. Schroeder. (2016). Interaction of Tarantula Venom Peptide ProTx-II with Lipid Membranes is a Prerequisite for its Inhibition of Human Voltage-gated Sodium Channel NaV1.7. J. Biol. Chem. [Epub: Ahead of Print]
Lau, C.H., G.F. King, and M. Mobli. (2016). Molecular basis of the interaction between gating modifier spider toxins and the voltage sensor of voltage-gated ion channels. Sci Rep 6: 34333.
Liao, Z., C. Yuan, M. Deng, J. Li, J. Chen, Y. Yang, W. Hu, and S. Liang. (2006). Solution structure and functional characterization of jingzhaotoxin-XI: a novel gating modifier of both potassium and sodium channels. Biochemistry. 45: 15591-15600.
Middleton, R.E., V.A. Warren, R.L. Kraus, J.C. Hwang, C.J. Liu, G. Dai, R.M. Brochu, M.G. Kohler, Y.D. Gao, V.M. Garsky, M.J. Bogusky, J.T. Mehl, C.J. Cohen, and M.M. Smith. (2002). Two tarantula peptides inhibit activation of multiple sodium channels. Biochemistry 41: 14734-14747.
Milescu, M., J. Vobecky, S.H. Roh, S.H. Kim, H.J. Jung, J.I. Kim, and K.J. Swartz. (2007). Tarantula toxins interact with voltage sensors within lipid membranes. J. Gen. Physiol. 130: 497-511.
Ono, S., T. Kimura, and T. Kubo. (2011). Characterization of voltage-dependent calcium channel blocking peptides from the venom of the tarantula Grammostola rosea. Toxicon 58: 265-276.
Ozawa, S., T. Kimura, T. Nozaki, H. Harada, I. Shimada, and M. Osawa. (2015). Structural basis for the inhibition of voltage-dependent K+ channel by gating modifier toxin. Sci Rep 5: 14226.
Priest, B.T., K.M. Blumenthal, J.J. Smith, V.A. Warren, and M.M. Smith. (2007). ProTx-I and ProTx-II: gating modifiers of voltage-gated sodium channels. Toxicon 49: 194-201.
Ramracheya, R., C. Ward, M. Shigeto, J.N. Walker, S. Amisten, Q. Zhang, P.R. Johnson, P. Rorsman, and M. Braun. (2010). Membrane potential-dependent inactivation of voltage-gated ion channels in α-cells inhibits glucagon secretion from human islets. Diabetes 59: 2198-2208.
Smith, J.J., T.R. Cummins, S. Alphy, K.M. Blumenthal. (2007). Molecular interactions of the gating modifier toxin ProTx-II with Nav 1.5. J. Biol. Chem. 282.17; 12687-12697.
Takahashi, H., J.I. Kim, H.J. Min, K. Sato, K.J. Swartz, and I. Shimada. (2000). Solution structure of hanatoxin1, a gating modifier of voltage-dependent K+ channels: common surface features of gating modifier toxins. J. Mol. Biol. 297: 771-780.
Zhang, P.F., P. Chen, W.J. Hu, and S.P. Liang. (2003). Huwentoxin-V, a novel insecticidal peptide toxin from the spider Selenocosmia huwena, and a natural mutant of the toxin: indicates the key amino acid residues related to the biological activity. Toxicon. 42: 15-20.